Lacto-N-tetraose (cpd03807) in ModelSEED biochemistry

formula C26H45NO21, charge 0, mass 707.0; SMILES CC(=O)N[C@H]1[C@H](O[C@H]2[C@@H](O)[C@@H](CO)O[C@@H](O[C@H]3[C@H](O)[C@@H](O)C(O)O[C@@H]3CO)[C@@H]2O)O[C@H](CO)[C@@H](O)[C@@H]1O[C@@H]1O[C@H](CO)[C@H](O)[C@H](O)[C@H]1O; InChIKey AXQLFFDZXPOFPO-FSGZUBPKSA-N

Synonyms: (Gal)2 (Glc)1 (GlcNAc)1; Gal-beta-(1,3)-GlcNAc-beta-(1,3)-Gal-beta-(1,4)-Glc; Galbeta1-3GlcNAcbeta1-3Galbeta1-4Glc; LNT; Lc4; WURCS=2.0/3,4,3/[a2122h-1x_1-5][a2112h-1b_1-5][a2122h-1b_1-5_2*NCC/3=O]/1-2-3-2/a4-b1_b3-c1_c3-d1; beta-D-Gal-(1->3)-beta-D-GlcNAc-(1->3)-beta-D-Gal-(1->4)-D-Glc; beta-D-gal-(1->3)-beta-D-glcNAc-(1->3)-beta-D-gal-(1->4)-D-glc

KEGG C06371, G00395; MetaCyc CPD-16473, GAL-GLCNAC-GAL-GLC; ChEBI 30248

Consumed in:
- H2O + Lacto-N-tetraose <=> Lacto-N-biose + beta-D-Gal-(1->4)-D-Glc (rxn03502, EC 3.2.1.140)
- H2O + Lacto-N-tetraose <=> beta-Lactose + Lacto-N-biose (rxn15525, EC 3.2.1.140)
- H2O + Lacto-N-tetraose <=> LACT + Lacto-N-biose (rxn39487, EC 3.2.1.140)